2-epi-5-epi-valiolone 7-phosphate 2-epimerase
EC 5.1.3.35
Class: Isomerases > Racemases and epimerases > Acting on carbohydrates and derivatives
Systematic name: 2-epi-5-epi-valiolone-7-phosphate 2-epimerase
Also called: AcbO

## Reaction
  2-epi-5-epi-valiolone 7-phosphate = 5-epi-valiolone 7-phosphate

## Reactions in KEGG
  2-epi-5-epi-Valiolone 7-phosphate <=> 5-epi-Valiolone 7-phosphate (R11081)

## Substrates
  2-epi-5-epi-valiolone 7-phosphate

## Products
  5-epi-valiolone 7-phosphate

## Pathways
  Acarbose and validamycin biosynthesis (map00525)
  Metabolic pathways (map01100)
  Biosynthesis of secondary metabolites (map01110)

## Comment
  The enzyme, isolated from the bacterium Actinoplanes sp. SE 50/110, is involved in the biosynthesis of the alpha-glucosidase inhibitor acarbose.

## Orthologs
  2-epi-5-epi-valiolone 7-phosphate 2-epimerase (acbO, K19974)

## History
  EC 5.1.3.35 created 2015

## References
  Zhang CS et al. The acarbose-biosynthetic enzyme AcbO from Actinoplanes sp. SE 50/110 is a 2-epi-5-epi-valiolone-7-phosphate 2-epimerase. FEBS Lett 540:47-52 (2003) PMID:12681481
